Organism: Homo sapiens
Source: HGNC, mainclass

Members (2):
- MYO15A, MYO15B

Category: Myosin heavy chains, class XV